EC 4.2.2.18: inulin fructotransferase (DFA-III-forming)

Other names: inulase II; inulinase II; inulin D-fructosyl-D-fructosyltransferase (1,2':2,3'-dianhydride-forming); inulin D-fructosyl-D-fructosyltransferase (forming alpha-D-fructofuranose beta-D-fructofuranose 1,2':2,3'-dianhydride); inulin fructotransferase (depolymerizing, difructofuranose-1,2':2,3'-dianhydride-forming); inulin fructotransferase (depolymerizing); inulin fructotransferase (DFA-III-producing)
Class: Lyases (EC 4.-.-.-) > Carbon-oxygen lyases (EC 4.2.-.-) > Acting on polysaccharides (EC 4.2.2.-)
Reaction catalysed:
- Produces alpha-D-fructofuranose beta-D-fructofuranose 1,2':2,3'-dianhydride (DFA III) by successively eliminating the diminishing (2->1)-beta-D-fructan (inulin) chain from the terminal D-fructosyl-D-fructosyl disaccharide
Comments:
- This enzyme, like EC 4.2.2.16 and EC 4.2.2.17, sequentially eliminates disaccharides from the non-reducing terminus of the fructan chain, with the disaccharide leaving as a difructose dianhydride.
- These enzymes have long been known as fructotransferases, so this is retained in the description (official name).
- Since the transfer is intramolecular, the reaction is an elimination and, hence, the enzyme is a lyase, belonging in enzyme class 4.-.-.-.
- Formerly EC 2.4.1.93.
